Inhibition, Aromatase leads to Inhibition, aromatase activity in plasma
Key event relationship 3394, AOP-Wiki
Upstream event: Inhibition, Aromatase
Downstream event: Inhibition, aromatase activity in plasma

Part of:
- Aromatase inhibition leads to reproductive toxicity (including growth and developmental toxicity) in adult female zebrafish (AOP 549)